Automatic matches of the figure's words to Homo sapiens gene names (unchecked): SLC12A2, NFKB1, NFKB2, REL, RELA, RELB, IL1B, IL6, TNF

Caption: A model illustrating the possible mechanisms by which NKCC1 influences SBI by phosphorylation of NF-κB. After SBI, microglia cells are activated, p-NKCC1 expression rapidly increases, and NF-κB in the nucleus is phosphorylated. The increase in p-NF-κB expression triggers the release of IL-6, IL-1β, and TNF-α inflammatory factors, which leads to neuroinflammation, damages the BBB, ultimately leading to brain edema and nerve function injury.
Paper: Inhibition of the NKCC1/NF-κB Signaling Pathway Decreases Inflammation and Improves Brain Edema and Nerve Cell Apoptosis in an SBI Rat Model. Yating Gong, et al. Front Mol Neurosci. 2021;14:641993. PMC8044300, F8
Pathway figure: Model illustrating the possible mechanisms by which NKCC1 influences SBI by phosphorylation of NFKB
